SynGO synapse annotation of Stxbp5
Organism: Mus musculus
Type: Gene Ontology causal activity model
Rationale: the evoked synaptic responses at hippocampal mossy fiber synapses in tomosyn-deficient mice is increased and the paired-pulse ratio decreased (indicative of reduced release probability). Experimental description: M&M
Gene products: Stxbp5

Annotated activities:
1. activity of Stxbp5 [PMID 18936251]
   part of: regulation of synaptic vesicle exocytosis (occurs in hippocampal mossy fiber to CA3 synapse) [PMID 18936251]